L-lysine biosynthesis via DAP pathway in Chlorobium phaeobacteroides (strain DSM 266 / SMG 266 / 2430)

Class: Amino-acid biosynthesis

Sub-pathway: (S)-tetrahydrodipicolinate from L-aspartate
Step 3 of 4: 4-hydroxy-tetrahydrodipicolinate synthase, gene dapA (Cpha266_0575), UniProt A1BE04, EC 4.3.3.7
  L-aspartate 4-semialdehyde + pyruvate = (2S,4S)-4-hydroxy-2,3,4,5-tetrahydrodipicolinate + H2O + H(+) [RHEA:34171]
  Location: Cytoplasm
  Function: Catalyzes the condensation of (S)-aspartate-beta-semialdehyde [(S)-ASA] and pyruvate to 4-hydroxy-tetrahydrodipicolinate (HTPA).
  Evidence for the pathway: by sequence model
Step 4 of 4: 4-hydroxy-tetrahydrodipicolinate reductase, gene dapB (Cpha266_2095), UniProt A1BI80, EC 1.17.1.8
  (S)-2,3,4,5-tetrahydrodipicolinate + NAD(+) + H2O = (2S,4S)-4-hydroxy-2,3,4,5-tetrahydrodipicolinate + NADH + H(+) [RHEA:35323]
  (S)-2,3,4,5-tetrahydrodipicolinate + NADP(+) + H2O = (2S,4S)-4-hydroxy-2,3,4,5-tetrahydrodipicolinate + NADPH + H(+) [RHEA:35331]
  Location: Cytoplasm
  Evidence for the pathway: by sequence model
